diacylglyceryl-N,N,N-trimethylhomoserine (18:2(9Z,12Z)/18:1(11Z)) (cpd30272) in ModelSEED biochemistry

Formed in:
- 2 NADH + O2 + 2 H+ + diacylglyceryl-N,N,N-trimethylhomoserine (18:1(9Z)/18:1(11Z)) <=> 2 H2O + 2 NAD + diacylglyceryl-N,N,N-trimethylhomoserine (18:2(9Z,12Z)/18:1(11Z)) (rxn34942)
Consumed in:
- 2 NADH + O2 + 2 H+ + diacylglyceryl-N,N,N-trimethylhomoserine (18:2(9Z,12Z)/18:1(11Z)) <=> 2 H2O + 2 NAD + diacylglyceryl-N,N,N-trimethylhomoserine (18:3(9Z,12Z,15Z)/18:1(11Z)) (rxn34949)